RAET1G: pathway-derived functional interactions
Reactome functional interaction network. Organism: Homo sapiens.

RAET1G is acted on by [catalysis] GPLD1.